Cocaine
Drosophila melanogaster, Comparative Toxicogenomics Database, MeSH D003042

Interactions in context:
- VMAT protein results in decreased susceptibility to Cocaine (PMID 16189511)
